Pathway: ADP-L-glycero-beta-D-manno-heptose biosynthesis
Organism: Fusobacterium nucleatum subsp. nucleatum (strain ATCC 25586 / DSM 15643 / BCRC 10681 / CIP 101130 / JCM 8532 / KCTC 2640 / LMG 13131 / VPI 4355)

Class: Nucleotide-sugar biosynthesis

Sub-pathway: ADP-L-glycero-beta-D-manno-heptose from D-glycero-beta-D-manno-heptose 7-phosphate
Step 4 of 4: ADP-L-glycero-D-manno-heptose-6-epimerase, gene hldD (FN1703), UniProt Q8RIA5, EC 5.1.3.20
  ADP-D-glycero-beta-D-manno-heptose = ADP-L-glycero-beta-D-manno-heptose [RHEA:17577]
  Cofactors: NADP(+)
  Evidence for the pathway: by sequence model
